Kinetic measurements of one enzymatic reaction
Arabidopsis thaliana: GDP-L-galactose phosphorylase (EC 2.7.7.69), VTC2 (Q8RWE8). Source: Arabidopsis VTC2 encodes a GDP-L-galactose phosphorylase, the last unknown enzyme in the Smirnoff-Wheeler pathway to ascorbic acid in plants (PMID 17462988).
  - reverse direction; rate law Michaelis-Menten; recombinant; pH 7.5, 26 °C; concentration(GDP-D-mannose) 0.00025 to 0.005 M, kcat/Km(GDP-D-mannose) 190 ± 30 M^-1 s^-1, kcat 0.093 ± 0.011 s^-1, concentration(Phosphate) 0.005 M, Km(GDP-D-mannose) 0.00052 ± 0.00015 M
  - forward direction; rate law Michaelis-Menten; recombinant; pH 7.5, 26 °C; kcat 0.0013 ± 0.0001 s^-1, concentration(D-Mannose 1-phosphate) 0.0025 to 0.04 M, Km(D-Mannose 1-phosphate) 0.054 ± 0.008 M, concentration(GDP) 0.005 M, kcat/Km(D-Mannose 1-phosphate) 0.025 ± 0.001 M^-1 s^-1
Arabidopsis thaliana: GDP-L-galactose phosphorylase (EC 2.7.7.69), VTC5 (Q9FLP9). Source: A second GDP-L-galactose phosphorylase in arabidopsis en route to vitamin C. Covalent intermediate and substrate requirements for the conserved reaction (PMID 18463094).
  - reverse direction; rate law Michaelis-Menten; recombinant; pH 7.5, 26 °C; kcat/Km(GDP-D-mannose) 19 ± 2 M^-1 s^-1, concentration(GDP-D-mannose) 0.00025 to 0.005 M, Km(GDP-D-mannose) 0.0013 ± 0.0003 M, kcat 0.024 ± 0.004 s^-1

Reaction: GDP + D-Mannose 1-phosphate <-> Phosphate + GDP-D-mannose (SABIO-RK)